Candidate Homo sapiens genes, from OCR of the figure and alias matching: SDC1, CS, C1QA, C1QB, C1QC, C1R, C1S, C2, VEGFA, VEGFB, VEGFC, VEGFD, PGF, KDR, ERVK-8, ERVK-10, ERVK-9, ERVK-21, ERVK-18, ERVK-25, ERVK-24, ERVK-19

Caption: CD138 molecular structure and role in the microenvironment. (A) Schematic representation of the molecular structure of CD138. Details on each domain are provided in the text. (B) CD138 has various roles in the MM microenvironment: (I) it interacts with various extracellular matrix, proteins such as laminin and fibronectin, and promotes adhesion and migration. (II) It acts as a co-receptor in various interactions, stabilizes multicomplex formation between GF receptor and α4β1 integrin, and activates pathways involved in cell proliferation and survival. (III) Its extracellular domain can be cleaved by proteases and released in the extracellular environment, (IV) also acting as a co-receptor on other cells and activating paracrine signaling. (V) With the transmembrane domain, CD138 activates various factors, including those involved in exosome biogenesis. (VI) On endothelial cells, it facilitates the interaction between VEGF and VEGFR2, leading to activation of the angiogenic signaling pathway.
Paper: Targeted therapy for multiple myeloma: an overview on CD138-based strategies. Federico Riccardi, et al. Front Oncol. 2024;14:1370854. PMC11035824, F2
Pathway figure: Targeted therapy for multiple myeloma: an overview on CD138-based strategies
